ModelSEED biochemistry: reactions without an EC number (Primary Database) (part 94 of 108)

21104 reactions.

NADPH + S-Adenosyl-L-methionine + H+ + Malonyl-CoA + a holo ACP domain within [AprI PKS] + aparatoxin intermediate-[non-ribosomal peptide synthase AprH] <=> H2O + NADP + CoA + CO2 + S-Adenosyl-homocysteine + apratoxin intermediate-[AprI PKS] + a holo-[non-ribosomal peptide synthase AprH]
  unnamed reaction, rxn57579; MetaCyc RXN-23085
a [C-phycoerythrin beta-subunit]-Cys48/Cys59-phycoerythrobilin <=> L-Cysteine-Desulfurases + (2R,3E)-phycoerythrobilin
  unnamed reaction, rxn57580; MetaCyc RXN-21268; not balanced as written (MI:C:-3/H:-5/N:-1/O:-1/R:-1/S:-1)
UDP-xylose + methylsalicylate-2-O-beta-D-glucoside <=> UDP + H+ + methylsalicylate O-beta-D-xylopyranosyl-(1->6)-O-beta-D-glucopyranoside
  unnamed reaction, rxn57581; dG'0 -3.8 +/- 0.5 kcal/mol (eQuilibrator); MetaCyc RXN18C3-56
[ClbG aminomalonyltransferase]-aminomalonyl-L-serine + a holo [ClbO polyketide synthase] <=> apo-ACP
  unnamed reaction, rxn57582; MetaCyc RXN-21129; not balanced as written (MI:C:-20/H:-33/N:-5/O:-12/P:-1/R:-3/S:-1)
NADPH + a 4-chloro-3-methylbut-2-enoyl-ACPI domain within [CurA pks] <=> NADP + Cl- + a (1R,2S)-2-methylcyclopropane-1-carboxyl-ACPI domain within [CurA pks]
  unnamed reaction, rxn57583; MetaCyc RXN-23044
ATP + CoA + 7-methyloct-6-enoate <=> ADP + Phosphate + 7-methyloct-6-enoyl-CoA
  unnamed reaction, rxn57584; dG'0 -0.3 +/- 1.5 kcal/mol (dGPredictor); MetaCyc RXN-21447
H+ + Malonyl-acyl-carrierprotein- + Stearoyl-[acyl-carrier protein] <=> CO2 + ACP + 3-oxo-arachidoyl-ACPs
  unnamed reaction, rxn57585; MetaCyc RXN1G-368; not balanced as written (MI:C:3/H:4/N:1/O:1/R:1|CI:1)
(S-adenosyl-L-methionyl)adenylate + a holo [ClbH non-ribosomal peptide synthase] <=> AMP + H+
  unnamed reaction, rxn57586; MetaCyc RXN-21111; not balanced as written (MI:C:-29/H:-48/N:-9/O:-12/P:-1/R:-2/S:-2|CI:-2)
H2O + GTP + Ni2+ + a HypB hydrogenase accessory protein <=> Phosphate + GDP + H+
  unnamed reaction, rxn57587; MetaCyc RXN-22956; not balanced as written (CPDFORMERROR)
O2 + L-Tyrosine + Tetrahydropteridine <=> L-Dopa + a 4a-hydroxytetrahydropteridine
  unnamed reaction, rxn57589; MetaCyc TYROSINE-3-MONOOXYGENASE-RXN; not balanced as written (MI:C:3/H:6/N:1/O:3/R:1)
2 D-Hiv-D-Val-L-Lac-L-Val-[valyl-carrier protein] + D-Hiv-D-Val-L-Lac-L-Val-[thioesterase domain] <=> 2 a holo-[valyl-carrier protein] + (D-Hiv-D-Val-L-Lac-L-Val)3-[thioesterase domain]
  unnamed reaction, rxn57590; MetaCyc RXN-22856
O2 + Reduced flavin + N-hydroxy-L-leucine <=> H2O + H+ + Flavin + N,N-dihydroxy-L-leucine
  unnamed reaction, rxn57591; MetaCyc RXN-20908
H2O + an (R)-3-[(carboxylmethyl)amino]fatty acyl-[acp] <=> H+ + ACP + a (3R)-3-[(carboxylmethyl)amino]fatty acid
  unnamed reaction, rxn57592; MetaCyc RXN-22678; not balanced as written (MI:C:-3/H:-4/N:-1/O:-1/R:-1|CI:-2)
H2O + 4-methyl-2-oxobutyrolactone <=> H+ + 4-Hydroxy-2-oxovalerate
  unnamed reaction, rxn57593; dG'0 -3.5 +/- 0.8 kcal/mol (eQuilibrator); MetaCyc RXN-22501
RCTR1 <=> GSH + 7,8-epoxy-17S-hydroxy-docosahexaenoate
  unnamed reaction, rxn57594; MetaCyc RXN-23016
a (3R)-3-hydroxyoctadecanoyl-[acp domain within a fatty acid synthase] <=> H2O + a (2E)-octadec-2-enoyl-[acp domain within a fatty acid synthase]
  unnamed reaction, rxn57595; MetaCyc RXN-20770
Acceptor + [NiFe]-hydrogenase Ni-C state <=> RH + [NiFe]-hydrogenase Ni-SIa state
  unnamed reaction, rxn57596; MetaCyc RXN-22651; not balanced as written (CPDFORMERROR)
3 NADPH + 2 S-Adenosyl-L-methionine + 4 H+ + 3 a malonyl-[PedD acyl-carrier protein] + a 2-{2-[(2R,5R,6R)-2-hydroxy-5,6-dimethyl-4-methylideneoxan-2-yl]acetamido}acetyl-[PedF polyketide synthase] <=> H2O + 3 NADP + 3 CO2 + 2 S-Adenosyl-homocysteine + 3 a holo [PedD acyl-carrier protein] + a (2E,5R,7S)-5,7-dihydroxy-8-{2-[(2R,5R,6R)-2-hydroxy-5,6-dimethyl-4-methylideneoxan-2-yl]acetamido}-4,4-dimethyloct-2-enoyl-[PedF polyketide synthase]
  unnamed reaction, rxn57597; MetaCyc RXN-20487
a 3-methylacetyl-(5R,7R,8R)-5,7,8-trihydroxynon-2-enoyl-[BryA polyketide synthase] <=> a (3E,5S,7R,8R)-5,7,8-trihydroxy-3-(2-methoxy-2-oxoethylidene)nonanoyl-[BryA polyketide synthase]
  unnamed reaction, rxn57598; MetaCyc RXN-20467
N6-Hydroxy-L-lysine + a (2Z)-unsaturated long-chain fatty acyl-[acp] <=> ACP + N6-[(2Z)-unsaturated long-chain fatty acyl]-N6-hydroxy-L-lysine
  unnamed reaction, rxn57599; MetaCyc RXN185E-11; not balanced as written (MI:C:-3/H:-4/N:-1/O:-1/R:-1|CI:-2)
ATP + CoA + 10-phenyldecanoate <=> PPi + AMP + 8-phenyldecanoyl-CoA
  unnamed reaction, rxn57600; dG'0 -3.2 +/- 1.6 kcal/mol (dGPredictor); MetaCyc RXN-20891
H2O + (4S,6S,7R,8S)-7,10-dihydroxy-8-(hydroxymethyl)-2,5-diazatricyclo[7.4.0.04,6]trideca-1(9),10,12-triene-12-carboxy-[acp] <=> ACP + 9alpha-mitosane core
  unnamed reaction, rxn57601; MetaCyc RXN-20323; not balanced as written (MI:C:-3/H:-5/N:-1/O:-1/R:-1|CI:-3)
ATP + AHBA + Polyketide-ACP-Proteins <=> PPi + AMP + 3-amino-5-hydroxybenzoyl-[chaxamycin PKS]
  unnamed reaction, rxn57602; MetaCyc RXN-20291
Isovaleryl-CoA + sucrose-3-decanoyl-4-isovalerate <=> CoA + sucrose-3-decanoyl-4-isoveleroyl-3'-isovalerate
  sucrose-3-decanoyl-4-isovalroyl-3'isovaleryoyltranferase, rxn57603; dG'0 0.2 +/- 0.6 kcal/mol (eQuilibrator); MetaCyc RXN18C3-39
Acceptor + 7-(3-amino-2,5-dihydroxyphenyl)-7-hydroxy-2,6-dimethyl-3,5-dioxoheptanoyl-[rifamycin PKS] <=> Donor-H2 + 7-(5-amino-3,6-dioxocyclohexa-1,4-dien-1-yl)-7-hydroxy-2,6-dimethyl-3,5-dioxoheptanoyl-[rifamycin PKS]
  unnamed reaction, rxn57604; MetaCyc RXN-20248; not balanced as written (CPDFORMERROR)
C15812 + Adenylated-ThiS-Proteins + 2 Reduced-ferredoxins <=> AMP + 2 Oxidized-ferredoxins + Sulfur-Carrier-Proteins-ThiI + a thiocarboxylated-[ThiS sulfur-carrier protein]
  unnamed reaction, rxn57605; MetaCyc RXN-9788; not balanced as written (MI:C:-1/N:-1/O:-1|CI:1)
Dieckmann product <=> N-desmethylequisetin
  unnamed reaction, rxn57606; MetaCyc RXN-16693
O2 + Methoxsalen + Reduced flavin <=> H2O + 2 H+ + 5-Hydroxyxanthotoxin + Flavin
  unnamed reaction, rxn57607; MetaCyc RXN-20028
H2O + 4-Aminobutanoyl-CoA => CoA + H+ + GABA
  unnamed reaction, rxn57608; dG'0 -11.2 +/- 0.6 kcal/mol (eQuilibrator); MetaCyc RXN-21419
H+ + a methoxylated aromatic compound + a [Co(I) methoxylated-aromatic-compound-specific corrinoid protein] <=> Phenols + a [methyl-Co(III) methoxylated-aromatic-compound-specific corrinoid protein]
  unnamed reaction, rxn57609; MetaCyc RXN-22559; not balanced as written (MI:-:-1)
H2O + Type-1-B-antigen <=> Galactose + Type-1-H-Antigen
  unnamed reaction, rxn57610; MetaCyc RXN-21994
2 NADPH + O2 + H+ + Long-Chain-Aldehydes <=> H2O + 2 NADP + Formate + Long-Chain-Alkanes
  unnamed reaction, rxn57611; MetaCyc RXN-13262; not balanced as written (MI:C:1/H:2)
UDP-N-acetylglucosamine + H+ + a (3R)-3-hydroxyhexadecanoyl-[acp] <=> ACP + UDP-3-O-[(3R)-3-hydroxyhexanoyl]-N-acetyl-alpha-D-glucosamine
  unnamed reaction, rxn57612; MetaCyc RXN-22246; not balanced as written (CI:-1)
2 NAD + ETR-Quinols + 2 Reduced-flavodoxins <=> 2 NADH + 2 H+ + ETR-Quinones + 2 Flavodoxins-Semiquinones
  unnamed reaction, rxn57613; MetaCyc RXN-21798; not balanced as written (MI:C:34/H:42/N:8/O:18/P:2/R:-2|CI:-4)
H2O + UDP-2-N,3-O-bis[(3R)-3-hydroxyacyl]-alpha-D-glucosamine <=> 2 H+ + UMP + a lipid X
  unnamed reaction, rxn57614; MetaCyc RXN-22483
NADP + (5S,15S)-dihydroxy-(6E,8Z,11Z,13E)-eicosatetraenoate <=> NADPH + H+ + 5-oxo-15(S)-HETE
  unnamed reaction, rxn57615; dG'0 6.4 +/- 0.3 kcal/mol (eQuilibrator); MetaCyc RXN-22996
O2 + 2 H+ + CPD3DJ-82 + 2 FERROCYTOCHROME-B5 <=> H2O + Ceramide II + 2 FERRICYTOCHROME-B5
  unnamed reaction, rxn57616; MetaCyc RXN-14250
H2O + a 13-methyltetradecanoyl-[acp] <=> H+ + ACP + 13-methylmyristoate
  unnamed reaction, rxn57617; MetaCyc RXN-21715; not balanced as written (MI:C:-3/H:-4/N:-1/O:-1/R:-1|CI:-2)
NADP + a (3R)-3-hydroxy-10-methylundecanoyl-[acp] <=> NADPH + H+ + a 1o-methyl-3-oxoundecanoyl-[acp]
  unnamed reaction, rxn57618; MetaCyc RXN-21691
O2 + Reduced flavin + melissate <=> H2O + H+ + Flavin + omega-hydroxy-triacontanoate
  unnamed reaction, rxn57619; MetaCyc RXN-20353
NADP + a myristoyl-[acp domain within a fatty acid synthase] <=> NADPH + H+ + a (2E)-tetradec-2-enoyl-[acp domain within a fatty acid synthase]
  unnamed reaction, rxn57620; MetaCyc RXN66-638
H2O + a 15-methylhexadecanoyl-[acp] <=> H+ + ACP + 15-methyl-hexadecanoate
  unnamed reaction, rxn57621; MetaCyc RXN-21675; not balanced as written (MI:C:-3/H:-4/N:-1/O:-1/R:-1|CI:-2)
NADPH + H+ + (4S)-4-amino-3-oxododecanoyl-[L-seryl-carrier protein ClbE] <=> NADP + (3S,4S)-4-amino-3-hydroxydodecanoyl-[L-seryl-carrier protein ClbE]
  unnamed reaction, rxn57622; MetaCyc RXN-23367
H+ + Malonyl-CoA + a hexanoyl-[acp domain within a fatty acid synthase] <=> CoA + CO2 + a 3-oxooctanoyl-[acp domain within a fatty acid synthase]
  unnamed reaction, rxn57623; MetaCyc RXN66-622
NAD + demissidine <=> NADH + H+ + solanid-3-one
  unnamed reaction, rxn57624; dG'0 2.2 +/- 0.4 kcal/mol (eQuilibrator); MetaCyc RXN18C3-241
NADP + a 9-methyldecanoyl-[acyl-carrier protein] <=> NADPH + H+ + a (2E)-9-methyldec-2-enoyl-[acp]
  unnamed reaction, rxn57625; MetaCyc RXN-21658
alpha-D-Glucose + Long-linear-glucans <=> 2 a short 1,4-alpha-D-glucan
  unnamed reaction, rxn57626; MetaCyc RXN-1828; not balanced as written (CPDFORMERROR)
a D-glutamyl-gamma-D-alanyl-N-sulfo-L-2,3-diaminopropanoyl-[SulM L-2,3-diaminopropanoate-carrier protein domain] <=> demethoxysulfazecin + a [SulM L-2,3-diaminopropanoate-carrier protein domain]
  unnamed reaction, rxn57627; MetaCyc RXN-23288
3-Hydroxypropenoate <=> 3-Oxopropanoate
  unnamed reaction, rxn57628; dG'0 -11.3 +/- 1.2 kcal/mol (Group contribution); MetaCyc RXN-21381
NADP + a (10S)-10-methyldodecanoyl-[acp] <=> NADPH + H+ + a (2E,10S)-10-methyldodec-2-enoyl-[acp]
  unnamed reaction, rxn57629; MetaCyc RXN-21642
Menaquinones + a reduced QmoABC electron-transfer protein complex <=> Menaquinols + an oxidized QmoABC electron-transfer protein complex
  unnamed reaction, rxn57630; MetaCyc RXN-23227; not balanced as written (CPDFORMERROR)
H+ + Palmitoyl-ACP + alpha-Kdo-(2->4)-alpha-Kdo-(2->6)-(palmitoyl)2-lipid IVA (Brucella) <=> ACP + alpha-Kdo-(2->4)-alpha-Kdo-(2->6)-lipid A (Brucella)
  unnamed reaction, rxn57631; MetaCyc RXN2B4Q-58; not balanced as written (CI:-1)
Malonyl-acyl-carrierprotein- + an (8S)-8-methyldecanoyl-[acyl-carrier protein] <=> CO2 + ACP + a (10S)-10-methyl-3-oxododecanoyl-[acp]
  unnamed reaction, rxn57632; MetaCyc RXN-21625
a holo-[CloN1 prolyl-carrier protein] + 1H-pyrrole-2-carbonyl-[CloN5 prolyl-carrier protein] <=> a holo-[CloN5 prolyl-carrier protein]
  unnamed reaction, rxn57633; MetaCyc RXN-23159; not balanced as written (MI:C:-19/H:-29/N:-4/O:-9/P:-1/R:-2/S:-1)
H2O + Propanal + 2 Oxidized-ferredoxins <=> 3 H+ + Propionate + 2 Reduced-ferredoxins
  unnamed reaction, rxn57634; MetaCyc RXN-21606
(R)-2-hydroxybutyrate + 2 Cytochromes-C-Oxidized <=> 2 H+ + 2-Oxobutyrate + 2 Cytochromes-C-Reduced
  unnamed reaction, rxn57635; MetaCyc RXN-23098
a CcmH-CcmG disulfide <=> a CcmG protein with an internal disulfide bridge + a CcmH protein with reduced cysteine residues
  unnamed reaction, rxn57636; MetaCyc RXN-21425
2 NADPH + S-Adenosyl-L-methionine + 2 H+ + Malonyl-CoA + (5S)-5-hydroxy-3,6,6-trimethylhept-2-enoyl-[AprC acyl-carrier protein] + a holo ACP domain within [AprG PKS] <=> 2 NADP + CoA + CO2 + S-Adenosyl-homocysteine + (2S,3S,5S,7S)-3,7-dihydroxy-2,5,8,8-tetramethylnonanoyl-[ACP domain within AprG PKS] + a holo [AprC acyl-carrier protein]
  unnamed reaction, rxn57637; MetaCyc RXN-23082
CoA + a cerotoyl-[acp domain within a fatty acid synthase] <=> cerotoyl-CoA + an [acyl carrier protein] domain within a fatty acid synthase
  cerotoyl-[acyl-carrier protein] reductase, rxn57638; MetaCyc RXN1G-536
Glyceraldehyde3-phosphate + 4-deoxy-4-sulfo-D-erythrulose <=> D-Xylulose5-phosphate + Sulfoacetaldehyde
  unnamed reaction, rxn57639; dG'0 -0.7 +/- 0.4 kcal/mol (eQuilibrator); MetaCyc RXN-22970
FMN + an L-cysteinyl-[PCP2 domain within HctE NRPS] + 2-[(7,7-dichloro-3-hydroxy-2-methyloctanoyl)oxy]-3-hydroxy-3-methylbutanoyl-[PCP1 domain within HctE NRPS] <=> H2O + H+ + FMNH2 + a holo PCP1 domain within [HctE NRPS] + hectochlorin intermediate-[HctE NRPS]
  unnamed reaction, rxn57640; MetaCyc RXN-23062
NADP + aminomalonyl-[ClbK polyketide synthase] + myristoyl-D-asparaginyl-butan-2-aminyl-malonyl-1-aminocyclopropane-1-carboxyl-acetyl-aminomethyl-4,5-dihydro-1,3-thiazole-4-carboxyl-[ClbJ non-ribosomal peptide synthase] <=> NADPH + CO2 + H+ + myristoyl-D-asparaginyl-butan-2-aminyl-malonyl-1-aminocyclopropane-1-carboxyl-acetyl-aminomethyl-1,3-thiazole-4-carboxy-glycyl-[ClbK polyketide synthase] + a holo [ClbJ non-ribosomal peptide synthase]
  unnamed reaction, rxn57641; MetaCyc RXN-21126
H2O + an acetoacetyl-ACPI domain within [CurA pks] + an acetyl-[CurB acyl-carrier protein] <=> H+ + a holo [CurB acyl-carrier protein] + an (S)-3-hydroxy-3-methylglutaryl-ACPI domain within [CurA pks]
  unnamed reaction, rxn57642; MetaCyc RXN-23040
S-Adenosyl-L-methionine + Pyridoxol <=> S-Adenosyl-homocysteine + H+ + ginkgotoxin
  pyridoxine O-methylation, rxn57643; MetaCyc RXN-20798
an L-alanyl-[ClbB polyketide synthase] + myristoyl-D-asparaginyl-[ClbN polyketide synthase] <=> H+ + a holo [ClbN polyketide synthase]
  unnamed reaction, rxn57644; MetaCyc RXN-21107; not balanced as written (MI:C:-35/H:-63/N:-6/O:-12/P:-1/R:-2/S:-1)
octaketide-[ansamitomycin PKS] <=> Proansamitocin + Polyketide-ACP-Proteins
  unnamed reaction, rxn57645; MetaCyc RXN-22941
H2O + Tomatine <=> beta-D-Glucose + beta2-tomatine
  unnamed reaction, rxn57646; dG'0 -3.1 +/- 0.5 kcal/mol (eQuilibrator); MetaCyc RXN18C3-14
2 H+ + 2 Malonyl-CoA + 4-Coumaroyl-CoA + Polyketide-ACP-Proteins <=> 3 CoA + 2 CO2 + (6E)-7-(4-hydroxyphenyl)-3,5-dioxohept-6-enoyl-[styrylpyrone synthase]
  unnamed reaction, rxn57647; MetaCyc RXN-21007
O2 + (S)-Mandelate + Tetrahydropteridine <=> (S)-4-Hydroxymandelate + a 4a-hydroxytetrahydropteridine
  unnamed reaction, rxn57648; MetaCyc MANDELATE-4-MONOOXYGENASE-RXN; not balanced as written (MI:C:3/H:6/N:1/O:3/R:1)
O2 + Progesterone + Reduced flavin <=> H2O + H+ + DOC + Flavin
  unnamed reaction, rxn57649; MetaCyc RXN66-358
O2 + 2 H+ + Monuron + 2 Reduced-ferredoxins <=> H2O + Formaldehyde + 2 Oxidized-ferredoxins + 3-(4-chlorophenyl)-1-methylurea
  unnamed reaction, rxn57650; MetaCyc RXN-21361
H2O + Tubulins <=> L-Glutamate + a delta2-tubulin
  unnamed reaction, rxn57651; MetaCyc RXN-20873; not balanced as written (MI:C:5/H:6/N:1/O:3|CI:-1)
Dihydro-Lipoyl-Proteins + a [2-Cys peroxiredoxin] with a disulfide bond <=> Lipoyl-Protein-N6-lipoyllysine + a [2-Cys peroxiredoxin] with reduced L-cysteine residues
  unnamed reaction, rxn57652; MetaCyc RXN-20689
dTDP-rhamnose + alpha-D-Glc-(1->3)-alpha-D-GalNAc-PP-Und <=> H+ + dTDP + alpha-L-Rha-(1->4)-alpha-D-Glc-(1->3)-alpha-D-GalNAc-PP-Und
  unnamed reaction, rxn57653; dG'0 -4.0 +/- 0.7 kcal/mol (eQuilibrator); MetaCyc RXN-21961
2 HypE-S-cyanate + [HypC/HypD dimer]-Fe-CO <=> [HypCDE]-Fe(CO)(CN)2
  unnamed reaction, rxn57654; MetaCyc RXN-22648; not balanced as written (MI:C:-6/H:-8/N:-2/O:-4/R:-2/S:-2)
Malonyl-CoA + a holo [BryP acyl-carrier protein] <=> CoA
  unnamed reaction, rxn57655; MetaCyc RXN-20482; not balanced as written (MI:C:-17/H:-27/N:-3/O:-11/P:-1/R:-2/S:-1|CI:1)
H2O + an acetyl-[BryU acyl-carrier protein] + a (5R,7R,8R)-5,7,8-trihydroxy-3-oxononanoyl-[BryA polyketide synthase] <=> H+ + a 3-acetyl-(3,5R,7R,8R)-3,5,7,8-tetrahydroxynonanoyl-[BryA polyketide synthase] + a holo [BryU acyl-carrier protein]
  unnamed reaction, rxn57656; MetaCyc RXN-20464
2 NAD + D-Lactate + 2 Reduced-ferredoxins <=> 2 NADH + Pyruvate + 2 Oxidized-ferredoxins
  unnamed reaction, rxn57657; MetaCyc RXN-16836
Acceptor + (S)-3-{[2-(1,1-dimethylallyl)-indol-3-yl]methyl}-6,7,8,8a-tetrahydropyrrolo[1,2-a]pyrazin-1-one <=> Donor-H2 + 1-hydroxy-3-{[2-(1,1-dimethylallyl)-indol-3-yl]methyl}-6H,7H,8H-5lambda(5)-pyrrolo[1,2-a]pyrazine
  unnamed reaction, rxn57658; MetaCyc RXN-22950; not balanced as written (CPDFORMERROR)
a 4a-hydroxytetrahydropteridine <=> H2O + Dihydropteridine
  unnamed reaction, rxn57659; MetaCyc RXN-14206; not balanced as written (MI:C:-3/H:-6/N:-1/O:-3/R:-1)
Acceptor + 7-(3-amino-2,5-dihydroxyphenyl)-7-hydroxy-2,6-dimethyl-3,5-dioxoheptanoyl-[chaxamycin PKS] <=> Donor-H2 + 7-(5-amino-3,6-dioxocyclohexa-1,4-dien-1-yl)-7-hydroxy-2,6-dimethyl-3,5-dioxoheptanoyl-[chaxamycin PKS]
  unnamed reaction, rxn57660; MetaCyc RXN-20288; not balanced as written (CPDFORMERROR)
(2Z,4Z,8E,10E,12E,14E)-3,5-dihydroxy-2,4,8,10,12,14-hexamethyl-15-(4-nitrophenyl)pentadeca-2,4,8,10,12,14-hexaenoyl-[spectinabilin polyketide synthase] <=> demethyldeoxyspectinabilin + a holo-[spectinabilin polyketide synthase]
  unnamed reaction, rxn57661; MetaCyc RXN-20236
4 O2 + 8 H+ + 34alpha-deoxy-rifamycin W + 8 Reduced-ferredoxins <=> 5 H2O + CO2 + 8 Oxidized-ferredoxins + rifsaliniketal
  unnamed reaction, rxn57662; MetaCyc RXN-20299
peroxiredoxin-(S-hydroxycysteine) + a [reduced DsbG protein] <=> H2O + PROT-CYS + an [oxidized DsbG protein]
  unnamed reaction, rxn57663; MetaCyc RXN-20018
ATP + N(alpha)-acetyl-6-diazo-5-oxo-L-norleucine + a holo-[6-diazo-5-oxo-L-norleucine-carrier protein] <=> PPi + AMP + an N-acetyl-6-diazo-5-oxo-L-norleucyl-[6-diazo-5-oxo-L-norleucine-carrier protein]
  unnamed reaction, rxn57664; MetaCyc RXN-22520
O2 + Eicosapentaenoic acid + Donor-H2 <=> H2O + Acceptor + 9-HEPE
  unnamed reaction, rxn57665; MetaCyc RXN-23515; not balanced as written (CPDFORMERROR)
Acetoacetate => Acetyl-CoA + Triacetate
  unnamed reaction, rxn57666; MetaCyc RXN-20776; not balanced as written (MI:C:-25/H:-36/N:-7/O:-18/P:-3/S:-1|CI:4)
UDP-3-O-[(3R)-3-hydroxy-13-methyltetradecanoyl]-alpha-D-glucosamine + a (3R)-3-hydroxy-15-methylhexanoyl-[acp] <=> ACP + UDP-2-N-[(3R)-3-hydroxy-15-methylhexadecanoyl]-3-O-[(3R)-3-hydroxy-13-methyltetradecanoyl]-alpha-D-glucosamine
  unnamed reaction, rxn57668; MetaCyc RXN-22241; not balanced as written (CI:-1)
H2O + 3-amino-2,4-dihydroxybenzoyl-CoA + a thiocarboxylated [sulfur-carrier protein with a C-terminal Gly-Gly] <=> CoA + H+ + 3-amino-2,4-dihydroxybenzoylsulfanide + a sulfur-carrier protein with a C-terminal Gly-Gly
  unnamed reaction, rxn57669; MetaCyc RXN-21737
NAD + Ursodeoxycholoyl-CoA <=> NADH + H+ + 7beta-hydroxy-3-oxochol-24-oyl-CoA
  unnamed reaction, rxn57670; dG'0 2.2 +/- 0.4 kcal/mol (eQuilibrator); MetaCyc RXN-21343
NADP + a 14-methylpentadecanoyl-[acp] <=> NADPH + H+ + a (2E)-14-methylpentadec-2-enoyl-[acp]
  unnamed reaction, rxn57671; MetaCyc RXN-21705
dTDP-3-acetamido-3,6-dideoxy-alpha-D-glucopyranose + alpha-L-Rha-(1->4)-beta-D-Gal-(1->3)-alpha-D-GalNAc-PP-Und <=> H+ + dTDP + alpha-D-Qui3NAc-(1->3)-alpha-L-Rha-(1->4)-beta-D-Gal-(1->3)-alpha-D-GalNAc-PP-Und
  unnamed reaction, rxn57672; dG'0 -4.0 +/- 0.7 kcal/mol (eQuilibrator); MetaCyc RXN-21945
NAD + an 8-methylnonanoyl-[acyl-carrier protein] <=> NADH + H+ + a (2E)-8-methylnon-2-enoyl-[acp]
  unnamed reaction, rxn57673; MetaCyc RXN-21688
H+ + Malonyl-CoA + a dodecanoyl-[acp domain within a fatty acid synthase] <=> CoA + CO2 + a 3-oxotetradecanoyl-[acp domain within a fatty acid synthase]
  unnamed reaction, rxn57674; MetaCyc RXN66-635
NADP + (R)-dihydrogenistein <=> NADPH + 2 H+ + Genistein
  unnamed reaction, rxn57675; MetaCyc RXN-22411
a (3R)-3-hydroxy-15-methylhexadecanoyl-[acp] <=> H2O + a (2E)-15-methylhexadec-2-enoyl-[acp]
  unnamed reaction, rxn57676; MetaCyc RXN-21671
(L-Seryl)adenylate + a holo-[L-seryl-carrier protein ClbE] <=> AMP + H+
  unnamed reaction, rxn57677; MetaCyc RXN-23364; not balanced as written (MI:C:-17/H:-32/N:-4/O:-10/P:-1/R:-2/S:-1|CI:-1)
NADP + a (3R)-3-hydroxyhexanoyl-[acp domain within a fatty acid synthase] <=> NADPH + H+ + a 3-oxohexanoyl-[acp domain within a fatty acid synthase]
  unnamed reaction, rxn57678; MetaCyc RXN66-619
NADP + a (3R)-3-hydroxy-9-methyldecanoyl-[acp] <=> NADPH + H+ + a 9-methyl-3-oxodecanoyl-[acp]
  unnamed reaction, rxn57679; MetaCyc RXN-21655
a D-alanyl-[SulM alanyl-carrier protein domain] + a D-glutamyl-[D-glutamyl-carrier protein] <=> H+ + a holo-[D-glutamyl-carrier protein] + a D-glutamyl-gamma-D-alanyl-[SulM alanyl-carrier protein domain]
  unnamed reaction, rxn57680; MetaCyc RXN-23284
Squalene 2,3-oxide => achilleol A
  unnamed reaction, rxn57682; MetaCyc RXN-20254
NADP + a (4S)-4-methylhexanoyl-[acp] <=> NADPH + H+ + a (2E,4S)-4-methylhex-2-enoyl-[acp]
  unnamed reaction, rxn57683; MetaCyc RXN-21639
Menaquinones + a reduced AprM electron-transfer protein <=> Menaquinols + an oxidized AprM electron-transfer protein
  unnamed reaction, rxn57684; MetaCyc RXN-23217; not balanced as written (CPDFORMERROR)
H2O + thromboxane A3 <=> thromboxane B3
  unnamed reaction, rxn57685; MetaCyc RXN-23493
D-3-Hydroxydodecanoyl-[acp] + UDP-3-N-[(3R)-3-hydroxyhexanoyl]-alpha-3-amino-3-deoxy-D-glucosamine <=> ACP + UDP-2-N-[(3R)-3-hydroxydodecanoyl]-3-N-[(3R)-3-hydroxyhexanoyl]-alpha-3-amino-3-deoxy-D-glucosamine
  unnamed reaction, rxn57686; MetaCyc RXN2B4Q-50; not balanced as written (CI:-1)
NADP + a (3R,8S)-3-hydroxy-8-methyldecanoyl-[acp] <=> NADPH + H+ + an (8S)-8-methyl-3-oxodecanoyl-[acp]
  unnamed reaction, rxn57687; MetaCyc RXN-21622
(16S)-16-methyl-9,11,15,17,21-pentahydroxytricos-2,4,6,12-tetraenoyl-[SpnE polyketide synthase] <=> (3E,5E,7E,10R,12R,13E,16R,17R,18S,22S)-22-ethyl-10,12,16,18-tetrahydroxy-17-methyl-1-oxacyclodocosa-3,5,7,13-tetraen-2-one + a holo [SpnE polyketide synthase]
  unnamed reaction, rxn57688; MetaCyc RXN-23114
Bactoprenyl diphosphate => Undecaprenyl-diphospho N-acetylglucosamine-N-acetylmannosaminuronate-N-acetamido-4,6-dideoxy-D-galactose
  unnamed reaction, rxn57689; MetaCyc RXN0-7383; not balanced as written (MI:C:-24/H:-37/N:-3/O:-15)
H2O + Acetaldehyde + 2 Oxidized-ferredoxins <=> Acetate + 3 H+ + 2 Reduced-ferredoxins
  unnamed reaction, rxn57690; MetaCyc RXN-21603
ATP + apo-ACP <=> ADP + H+ + LDL-receptor-O-phospho-L-serine
  unnamed reaction, rxn57691; MetaCyc 2.7.1.109-RXN, 2.7.11.27-RXN, RXN-22580; not balanced as written (MI:C:3/H:5/N:1/O:1/R:1|CI:1)
UDP-glucose + D-Glc-(1->4)-6-O-acetyl-beta-D-Glc-(1->4)-beta-D-Glc-(1->3)-alpha-D-Gal-PP-Und <=> UDP + H+ + beta-D-Glc-(1->6)-beta-D-Glc-(1->4)-6-O-acetyl-beta-D-Glc-(1->4)-beta-D-Glc-(1->3)-alpha-D-Gal-diphosphoundecaprenol
  unnamed reaction, rxn57692; dG'0 -3.0 +/- 0.6 kcal/mol (eQuilibrator); MetaCyc RXN-21326
an apo-[c-type cytochrome]--CcmH disulfide <=> Apocytochromes-c + a CcmH protein with an internal disulfide bridge
  unnamed reaction, rxn57693; MetaCyc RXN-21422
H2O + Acetyl-CoA + (5S)-5-hydroxy-6,6-dimethyl-3-oxoheptanoyl-[AprC acyl-carrier protein] <=> CoA + H+ + (5S)-3-acetyl-3,5-dihydroxy-6,6-dimethyl-3-acetyl-heptanoyl[AprC acyl-carrier protein]
  unnamed reaction, rxn57694; MetaCyc RXN-23078
Malonyl-acyl-carrierprotein- + Long-Chain-Acyl-ACPs <=> CO2 + ACP + a long-chain 3-oxoacyl-[acp]
  unnamed reaction, rxn57695; MetaCyc 2.3.1.41-RXN
a (3R)-3-hydroxytetracosanoyl-[acp domain within a fatty acid synthase] <=> H2O + a (2E)-tetracos-2-enoyl-[acp domain within a fatty acid synthase]
  unnamed reaction, rxn57696; MetaCyc RXN1G-517
UDP-N-acetylglucosamine + Undecaprenyl diphospho N-acetyl-glucosamine <=> UDP + H+ + beta-D-GlcNAc-(1->4)-alpha-D-GlcNAc-PP-undecaprenol
  unnamed reaction, rxn57697; MetaCyc RXN-21929
(4-propyl-L-prolyl)adenylate + a holo-[4-propyl-L-proline-carrier protein] <=> AMP + H+ + (4-propyl-L-prolyl)-[4-propyl-L-proline-carrier protein]
  unnamed reaction, rxn57698; MetaCyc RXN-21210
O2 + 2 H+ + 2 Reduced-ferredoxins + 3-methyl-2-hydroxybutanoyl-[PCP1 domain within HctE NRPS] <=> H2O + 2 Oxidized-ferredoxins + 2,3-dihydroxy-3-methylbutanoyl-[PCP1 domain within HctE NRPS]
  unnamed reaction, rxn57699; MetaCyc RXN-23059
NAD + L-seryl-[L-seryl-carrier protein ClbE] <=> NADH + 2 H+ + L-3-oxoalanyl-[L-seryl-carrier protein ClbE]
  unnamed reaction, rxn57700; MetaCyc RXN-21123
H+ + an acetyl-ACPL domain within [CurA pks] + a malonyl-ACPI domain within [CurA pks] <=> CO2 + an acetoacetyl-ACPI domain within [CurA pks] + a holo ACPL domain within [CurA pks]
  unnamed reaction, rxn57701; MetaCyc RXN-23037
3 NADPH + 4 H+ + roxarsone (III) => 2 H2O + 3 NADP + (3-amino-4-hydroxyphenyl)arsonous acid
  unnamed reaction, rxn57702; MetaCyc RXN-22380
ATP + AHBA + Polyketide-ACP-Proteins <=> PPi + AMP + 3-amino-5-hydroxybenzoyl-[polyketide synthase]
  unnamed reaction, rxn57703; MetaCyc RXN-22931
UDP-glucose + 4-Coumarate <=> UDP + 1-O-coumaroyl-beta-D-glucose
  unnamed reaction, rxn57704; dG'0 2.7 +/- 0.7 kcal/mol (eQuilibrator); MetaCyc RXN-22902
O2 + Digitoxin + Reduced flavin <=> H2O + H+ + Gitoxin + Flavin
  unnamed reaction, rxn57705; MetaCyc RXN-20973
O2 + Reduced flavin + 3-methyl-2-butenenitrile <=> H2O + H+ + Flavin + (Z)-4-hydroxy-3-methylbut-2-enenitrile
  unnamed reaction, rxn57706; MetaCyc RXN-20860
ACP + (crotonyl)adenylate <=> AMP + H+
  unnamed reaction, rxn57707; MetaCyc RXN-22668; not balanced as written (MI:C:-15/H:-26/N:-2/O:-8/P:-1/R:-1/S:-1|CI:2)
Cholesterol + gamma-Linolenoyl-CoA <=> CoA + (6Z,9Z,12Z-octadecatrienoyl)-cholesterol
  unnamed reaction, rxn57708; dG'0 0.2 +/- 0.6 kcal/mol (eQuilibrator); MetaCyc RXN-20229
H2O + SULFOQUINOVOSYLDIACYLGLYCEROL <=> 1,2-Diacyl-sn-glycerol + 6-sulfo-alpha-D-quinovose
  unnamed reaction, rxn57709; MetaCyc RXN-17700
Formate + an oxidized hydrogenase <=> CO2 + a reduced hydrogenase
  unnamed reaction, rxn57710; MetaCyc RXN-12274; not balanced as written (CPDFORMERROR)
H2O + 12(S)-HEPE => 2 GSH + 12S-HpEPE
  unnamed reaction, rxn57711; MetaCyc RXN-23476; not balanced as written (MI:C:-20/H:-30/N:-6/O:-12/S:-2|CI:2)
3-hydroxy-3-[(2S,3R)-3-hydroxybutan-2-yl]pentanedioyl-[PedI polyketide synthase] <=> H2O + (2E)-3-[(2R,3R)-3-hydroxybutan-2-yl]pent-2-enedioyl-[PedI polyketide synthase]
  unnamed reaction, rxn57712; MetaCyc RXN-20500
O2 + DNTP + 2 Reduced flavin <=> H2O + 3 H+ + H2S + Paraoxon + 2 Flavin
  unnamed reaction, rxn57713; MetaCyc RXN-20736
peroxiredoxin-(S-hydroxycysteine) + Red-Thioredoxin <=> H2O + L-Cysteine-Desulfurases + Ox-Thioredoxin
  unnamed reaction, rxn57714; MetaCyc RXN-22616
ATP + 8 NADPH + 3 S-Adenosyl-L-methionine + 11 H+ + 8 Malonyl-CoA + (2S,4S)-4-amino-2-hydroxy-2-methylpentanedioic acid => 6 H2O + 8 NADP + 8 CoA + 8 CO2 + PPi + AMP + 3 S-Adenosyl-homocysteine + (2S)-3-[(2S)-3,5-dioxo-4-[(2E,4R,6R,8E,10E,12E)-4,6,12-trimethyltetradeca-2,8,10,12-tetraenoyl]pyrrolidin-2-yl]-2-hydroxy-2-methylpropanoate
  unnamed reaction, rxn57715; MetaCyc RXN-16959
a 3,5,7-trihydroxy-10-[(4Z)-4-(2-methoxy-2-oxoethylidene)-6-[(1E,6E)-8-methoxy-3,3-dimethyl-4,8-dioxo-6-[(2S,4R,5R)-2,4,5-trihydroxyhexyl]octa-1,6-dien-1-yl]oxan-2-yl]-8,8-dimethyl-9-oxodecanoyl-[BryD PKS] <=> bryostatin 0 + a holo [BryD polyketide synthase]
  unnamed reaction, rxn57716; MetaCyc RXN-20477
L-Serine + PigH-3-oxo-3-1H-pyrrol-2-yl-propanoate <=> H2O + CO2 + 4-hydroxy-2,2'-bipyrrole-5-methanol + a holo-[RedN acyl-carrier protein/polyketide synthase]
  unnamed reaction, rxn57717; MetaCyc RXN1A0-6114
3 NADPH + 7 H+ + 4 Malonyl-CoA + (2E)-4-guanidino-2-methyl-but-2-enoyl-[CyrB PKS] <=> 2 H2O + 3 NADP + 4 CoA + 4 CO2 + (4E,6E,9S,10E)-12-guanidino-9-hydroxy-10-methyl-3-oxododeca-4,6,10-trienoyl-[CyrF PKS]
  unnamed reaction, rxn57718; MetaCyc RXN-20453
(S)-2-Hydroxyglutarate + ETR-Quinones <=> 2-Oxoglutarate + ETR-Quinols
  unnamed reaction, rxn57719; MetaCyc RXN0-7319
UDP-glucosamine + 3-amino-5-hydroxybenzoyl-[acyl-carrier protein] <=> UDP + H+ + N-glucosaminyl-3-amino-5-hydroxybenzoyl-[acyl-carrier protein]
  unnamed reaction, rxn57720; MetaCyc RXN-20316
O2 + 2 H+ + 2 Reduced-ferredoxins + 24-demethoxycarbonyl-24-methylstreptovaricin C <=> H2O + 2 Oxidized-ferredoxins + 24-demethoxycarbonyl-24methylstreptovaricin G
  unnamed reaction, rxn57721; MetaCyc RXN-20282
a (3R)-3-hydroxyhexacosanoyl-[acp domain within a fatty acid synthase] <=> H2O + a (2E)-hexacos-2-enoyl-[acp domain within a fatty acid synthase]
  3-hydroxycerotyl-[acp] dehydrase, rxn57722; MetaCyc RXN-10061
an NDP-D-ribose + beta-D-Gal-(1->4)-alpha-D-GlcNAc-(1->4)-beta-D-Gal-(1->3)-alpha-D-GlcNAc-PP-undecaprenol <=> Nucleoside-Diphosphates + beta-D-Ribf-(1->4)-beta-D-Gal-(1->4)-alpha-D-GlcNAc-(1->4)-beta-D-Gal-(1->3)-alpha-D-GlcNAc-PP-Und
  unnamed reaction, rxn57723; MetaCyc RXN-21912
dichloroacetyl-[acp] + (1R,2R)-2-amino-1-(4-aminophenyl)propane-1,3-diol <=> ACP + alpha-N-dichloroacetyl-p-aminophenylserinol
  unnamed reaction, rxn57724; MetaCyc RXN-20204; not balanced as written (CI:-1)
H+ + Syringic acid + a [Co(I) methoxylated-aromatic-compound-specific corrinoid protein] <=> 3-O-Methylgallate + a [methyl-Co(III) methoxylated-aromatic-compound-specific corrinoid protein]
  unnamed reaction, rxn57725; MetaCyc RXN-22572; not balanced as written (MI:-:-1)
an alpha-Kdo-(2->4)-alpha-Kdo-(2->6)-[lipid IVA] + a fatty acyl-[acyl-carrier protein] <=> ACP + an alpha-Kdo-(2->4)-alpha-Kdo-(2->6)-(acyl)-[lipid IVA]
  unnamed reaction, rxn57726; MetaCyc RXN-22488; not balanced as written (MI:C:-3/H:-4/N:-1/O:-1/R:-1|CI:-2)
Donor-H2 + tyriverdin <=> 2 MTTL + 6,6'-Dibromoindigo + Acceptor
  unnamed reaction, rxn57727; MetaCyc RXN-22346; not balanced as written (CPDFORMERROR)
2 NADPH + 5 H+ + 3 Malonyl-CoA + (4,5-dichloro-1H-pyrrole-2-carbonyl)-[peptidyl-carrier protein] <=> 2 NADP + 3 CoA + 3 CO2 + a 7-(4,5-dichloro-1H-pyrrol-2-yl)-3,5-dihydroxy-7-oxoheptanoyl-[PltL prolyl-carrier protein]
  unnamed reaction, rxn57728; MetaCyc RXN-22087
H2O + Carnitinyl-CoA => CoA + H+ + Carnitine
  unnamed reaction, rxn57729; dG'0 -7.8 +/- 0.5 kcal/mol (eQuilibrator); MetaCyc RXN-22886
NADP + a docosanoyl-[acp domain within a fatty acid synthase] <=> NADPH + H+ + a (2E)-docos-2-enoyl-[acp domain within a fatty acid synthase]
  unnamed reaction, rxn57730; MetaCyc RXN-21726
NADP + a (3R)-3-hydroxy-14-methylpentadecanoyl-[acp] <=> NADPH + H+ + a 14-methyl-3-oxopentadecanoyl-[acp]
  unnamed reaction, rxn57731; MetaCyc RXN-21702
(7R)-7-hydroxyluteothin <=> H2O + dehydroluteothin
  unnamed reaction, rxn57732; MetaCyc RXN-20213
H+ + Malonyl-CoA + an acyl-[acp domain within a fatty acid synthase] <=> CoA + CO2
  unnamed reaction, rxn57733; MetaCyc RXN66-648; not balanced as written (MI:C:-19/H:-31/N:-3/O:-10/P:-1/R:-3/S:-1)
NADP + 13,14-dihydro-prostaglandin E1 <=> NADPH + H+ + 13,14-dihydro-15-oxo-prostaglandin E1
  unnamed reaction, rxn57734; dG'0 6.4 +/- 0.3 kcal/mol (eQuilibrator); MetaCyc RXN-23457
Malonyl-acyl-carrierprotein- + a 6-methylheptanoyl-[acp] <=> CO2 + ACP + an 8-methyl-3-oxononanoyl-[acp]
  unnamed reaction, rxn57735; MetaCyc RXN-21685
ATP + L-Tyrosine + Detyrosinated alpha-tubulin <=> ADP + Phosphate + H+ + tyrosinated alpha-tubulin
  unnamed reaction, rxn57736; MetaCyc 6.3.2.25-RXN
a (3R)-3-hydroxydodecanoyl-[acp domain within a fatty acid synthase] <=> H2O + a (2E)-dodec-2-enoyl-[acp domain within a fatty acid synthase]
  unnamed reaction, rxn57737; MetaCyc RXN66-632
NADP + a 13-methyltetradecanoyl-[acp] <=> NADPH + H+ + a (2E)-13-methyltetradec-2-enoyl-[acp]
  unnamed reaction, rxn57738; MetaCyc RXN-21668
a (3R)-3-hydroxybutanoyl-[acp domain within a fatty acid synthase] <=> H2O + a (2E)-but-2-enoyl-[acp domain within a fatty acid synthase]
  unnamed reaction, rxn57739; MetaCyc RXN66-616
NAD-P-OR-NOP + 71-hydroxychlorophyll a2 <=> H+ + NADH-P-OR-NOP + chlorophyll b2
  unnamed reaction, rxn57740; MetaCyc RXN-21292
NAD + a 7-methyloctanoyl-[acp] <=> NADH + H+ + a (2E)-7-methyloct-2-enoyl-[acp]
  unnamed reaction, rxn57741; MetaCyc RXN-21652
(D-glutamyl)adenylate + a holo-[D-glutamyl-carrier protein] <=> AMP + H+ + a D-glutamyl-[D-glutamyl-carrier protein]
  unnamed reaction, rxn57742; MetaCyc RXN-23281
Acetyl-CoA + alpha-L-Fuc-(1->3)-beta-D-Ribf-(1->4)-[alpha-L-Fuc-(1->2)]-beta-D-Gal-(1->3)-alpha-D-GlcNAc-PP-Und <=> CoA + 3-O-acetyl-alpha-L-Fuc-(1->3)-beta-D-Ribf-(1->4)-[alpha-L-Fuc-(1->2)]-beta-D-Gal-(1->3)-alpha-D-GlcNAc-PP-Und
  unnamed reaction, rxn57743; dG'0 1.7 +/- 0.6 kcal/mol (eQuilibrator); MetaCyc RXN-21896
a (3R,14S)-3-hydroxy-14-methylhexadecanoyl-[acp] <=> H2O + a (2E,14S)-14-methylhexadec-2-enoyl-[acp]
  unnamed reaction, rxn57744; MetaCyc RXN-21636
antimycin intermediate 4-[AntD polyketide synthase] <=> a C8-hydroxy antimycin + a holo [AntD polyketide synthase]
  unnamed reaction, rxn57745; MetaCyc RXN-23207
a (3R,6S)-3-hydroxy-6-methyloctanoyl-[acp] <=> H2O + a (2E,6S)-6-methyloct-2-enoyl-[acp]
  unnamed reaction, rxn57747; MetaCyc RXN-21619
NADPH + 2 H+ + Malonyl-CoA + (10S)-10-methyl-3,5,9,11,15-pentahydroxyheptadec-6-enoyl-[SpnD polyketide synthase] + a holo [SpnE polyketide synthase] <=> H2O + NADP + CoA + CO2 + (12S)-12-methyl-5,7,11,13,17-pentahydroxynonadec-2,8-dienoyl-[SpnE polyketide synthase] + a holo [SpnD polyketide synthase]
  unnamed reaction, rxn57748; MetaCyc RXN-23111
H2O + O-(atrochrysone carboxylpantetheine-4'-phosphoryl)-L-serine residue <=> H+ + Polyketide-ACP-Proteins + atrochrysone carboxylate
  unnamed reaction, rxn57749; MetaCyc RXN-21592
S-Adenosyl-L-methionine + L-alanyl-[PCPII domain within AprJ NRPS] + apratoxin intermediate-[PCPI domain within AprJ NRPS] <=> S-Adenosyl-homocysteine + 2 H+ + a holo-PCPI domain within [AprJ NRPS] + apratoxin intermediate-[PCPII domain within AprJ NRPS]
  unnamed reaction, rxn57750; MetaCyc RXN-23092
O2 + ferribactin => H2O + dihydropyoverdine I
  unnamed reaction, rxn57751; MetaCyc RXN-11129
S-Adenosyl-L-methionine + BDGT-0 <=> S-Adenosyl-homocysteine + H+ + PDGT-0
  unnamed reaction, rxn57752; MetaCyc RXN-22868
NADPH + 2 H+ + Malonyl-CoA + a holo ACPI domain within [AprB PKS] + pivaloyl-[ACP domain within AprA PKS] <=> NADP + CoA + CO2 + (3S)-3-hydroxy-4,4-dimethylbutanoyl-[ACPI domain within AprB PKS] + a holo ACP domain within [AprA PKS]
  unnamed reaction, rxn57753; MetaCyc RXN-23075
H+ + Malonyl-CoA + a docosanoyl-[acp domain within a fatty acid synthase] <=> CoA + CO2 + a 3-oxotetracosanoyl-[acp domain within a fatty acid synthase]
  3-oxo-lignoceroyl-[acyl-carrier protein] synthase, rxn57754; MetaCyc RXN1G-499